Example diagram of purine signaling pathway
Purine and purinergic receptors in health and disease. Yanling Ai, et al. MedComm (2020). 2023 Oct;4(5):e359. PMC10484181, F1

Example diagram of purine signaling pathway. ATP, adenosine 5′‐triphosphate; AMP, adenosine monophosphate; Ado, adenosine; P1Rs, P1 receptors; P2XRs, P2X receptors; P2YRs, P2Y receptors.
